MNXR96450: Beta-carotene transport via diffusion

Reaction: all-trans-beta-carotene (MNXM1108250) [side 1] = all-trans-beta-carotene (MNXM1108250) [side 2]
Mass and charge balanced. Transport between compartments.
Compounds:
- all-trans-beta-carotene (MNXM1108250; chebi:17579), C40H56, charge 0, SMILES CC1=C(/C=C/C(C)=C/C=C/C(C)=C/C=C/C=C(C)/C=C/C=C(C)/C=C/C2=C(C)CCCC2(C)C)C(C)(C)CCC1

The same reaction in each source database:
- BiGG CAROtr (Beta-carotene transport via diffusion): Beta-Carotene [cytosol] = Beta-Carotene [extracellular]
- BiGG CAROtu (Beta carotene transport (Thylakoid Lumen)): Beta-Carotene [chloroplast] = Beta-Carotene [u]
- BiGG EX_caro_e (Beta-Carotene exchange): Beta-Carotene [model boundary] = Beta-Carotene [extracellular]
- ModelSEED rxn31999 (TR_met707_c_p): beta-Carotene [inside] = beta-Carotene [outside]
- VMH CAROtr: beta-carotene [extracellular] => beta-carotene [cytosol]
